Adenosylcobalamin biosynthesis in Thermoplasma volcanium (strain ATCC 51530 / DSM 4299 / JCM 9571 / NBRC 15438 / GSS1)

Class: Cofactor biosynthesis

Member: Probable cobalamin biosynthesis protein CobD, gene cobD (TV0030), UniProt Q97CS1
  Location: Cell membrane; Multi-pass membrane protein
  Function: Converts cobyric acid to cobinamide by the addition of aminopropanol on the F carboxylic group.
  Evidence for the pathway: by sequence model

Sub-pathway: cob(II)yrinate a,c-diamide from sirohydrochlorin (anaerobic route)
Step 6 of 10: Cobalt-precorrin-5B C(1)-methyltransferase, gene cbiD (TV0947), UniProt Q97A63, EC 2.1.1.195
  Co-precorrin-5B + S-adenosyl-L-methionine = Co-precorrin-6A + S-adenosyl-L-homocysteine [RHEA:26285]
  Function: Catalyzes the methylation of C-1 in cobalt-precorrin-5B to form cobalt-precorrin-6A.
  Evidence for the pathway: by sequence model
Step 8 of 10: Probable cobalt-precorrin-6B C(15)-methyltransferase (decarboxylating), gene cbiT (TV0946), UniProt Q97A64, EC 2.1.1.196
  Co-precorrin-6B + S-adenosyl-L-methionine = Co-precorrin-7 + S-adenosyl-L-homocysteine + CO2 [RHEA:36067]
  Evidence for the pathway: by sequence model
Step 10 of 10: Cobyrinate a,c-diamide synthase, gene cbiA (TV0411), UniProt Q97BP4, EC 6.3.5.11
  cob(II)yrinate + 2 L-glutamine + 2 ATP + 2 H2O = cob(II)yrinate a,c diamide + 2 L-glutamate + 2 ADP + 2 phosphate + 2 H(+) [RHEA:26289]
  Cofactors: Mg(2+)
  Evidence for the pathway: by sequence model

Sub-pathway: adenosylcobalamin from cob(II)yrinate a,c-diamide
Step 7 of 7: Adenosylcobinamide-GDP ribazoletransferase, gene cobS (TV0495), UniProt Q97BG1, EC 2.7.8.26
  alpha-ribazole + adenosylcob(III)inamide-GDP = adenosylcob(III)alamin + GMP + H(+) [RHEA:16049]
  alpha-ribazole 5'-phosphate + adenosylcob(III)inamide-GDP = adenosylcob(III)alamin 5'-phosphate + GMP + H(+) [RHEA:23560]
  Cofactors: Mg(2+)
  Location: Cell membrane; Multi-pass membrane protein
  Evidence for the pathway: by sequence model
